KIAA0087 (Homo sapiens): relations recorded in Comparative Toxicogenomics Database

KIAA0087 is affected by Arsenic Trioxide [PMID 15761015]; Resveratrol [PMID 23557933]; benzo[a]pyrene [PMID 27901495]; sodium arsenite [PMID 21457566].